ATP-dependent Lon protease
KEGG ortholog K08675
Symbol: LONP1, PRSS15, PIM1
EC: 3.4.21.53

Pathways:
* Integrated stress response (ISR) signaling pathway (map04156)

Diseases:
* CODAS syndrome (H01824)

Functional classification:
* KEGG Orthology (KO) > Brite Hierarchies > Protein families: metabolism > Peptidases and inhibitors
* KEGG Orthology (KO) > Brite Hierarchies > Protein families: genetic information processing > Mitochondrial biogenesis
* Enzymes > 3. Hydrolases > 3.4  Acting on peptide bonds (peptidases) > 3.4.21  Serine endopeptidases > 3.4.21.53  endopeptidase La
* Peptidases and inhibitors > Serine peptidases > Family S16: lon protease family
* Mitochondrial biogenesis > Mitochondrial quality control factors > Regulator of mitochondrial biogenesis > Other regulator of mitochondrial biogenesis

Genes in model organisms:
* Homo sapiens (human): LONP1
* Mus musculus (house mouse): Lonp1
* Drosophila melanogaster (fruit fly): Lon
* Caenorhabditis elegans (nematode): lonp-1, lonp-2
* Saccharomyces cerevisiae (budding yeast): PIM1
* Arabidopsis thaliana (thale cress): LON3, LON4, LON1
* Rattus norvegicus (rat): Lonp1
* Danio rerio (zebrafish): lonp1
* Schizosaccharomyces pombe (fission yeast): lon1
* Oryza sativa japonica (Japanese rice): 4332601, 9270304

References:
* Bota DA and Davies KJ. Lon protease preferentially degrades oxidized mitochondrial aconitase by an ATP-stimulated mechanism. Nat Cell Biol 4:674-80 (2002) doi:10.1038/ncb836
* Lu B et al. Roles for the human ATP-dependent Lon protease in mitochondrial DNA maintenance. J Biol Chem 282:17363-74 (2007) doi:10.1074/jbc.M611540200
